Pathway figure: Revisiting Notch in remyelination of multiple sclerosis lesions
Paper: Revisiting Notch in remyelination of multiple sclerosis lesions. Celia F. Brosnan, et al. J Clin Invest. 2009 Jan 5;119(1):10-13. PMC2613471, F1
Candidate Homo sapiens genes, from OCR of the figure and alias matching: NOTCH1, MAG, F3

Caption: The figure depicts the outcome of the interaction of different ligands with the Notch1 receptor, which triggers signaling via two distinct pathways. Canonical ligands of the DSL family activate genes such as HES1 and HES5 (HES1,5) that inhibit OPC differentiation but permit OPC proliferation, resulting in the maintenance and/or expansion of the OPC pool. In contrast, the noncanonical ligand F3/Contactin leads to OPC differentiation and subsequent myelination of axons by promoting expression of myelin genes such as myelin-associated glycoprotein (MAG). However, in this issue of the JCI, Nakahara et al. () present data supporting the conclusion that in MS lesions, activation of the noncanonical pathway may fail due to pathologic upregulation of TIP30, a protein that blocks nuclear transport of NICD. NICD entrapment in the cytoplasm prevents OPC differentiation and axon myelination (see schematic representation depicted in Figure 9 of the Nakahara et al. study; ref. ).
